MNXR202336: reaction in the MetaNetX namespace

Reaction: (9Z,11E)-octadecadienoate + H2O = 10-hydroxy-(11E)-octadecenoate
Mass and charge balanced.
Compounds:
- (9Z,11E)-octadecadienoate (MNXM1371060; chebi:17539), C18H31O2, charge -1, SMILES CCCCCC/C=C/C=C\CCCCCCCC(=O)[O-]
- H2O (WATER; mnx:WATER), H2O, charge 0, SMILES [H]O[H]
- 10-hydroxy-(11E)-octadecenoate (MNXM815361; chebi:194439), C18H33O3, charge -1, SMILES CCCCCC/C=C/C(O)CCCCCCCCC(=O)[O-]

The same reaction in each source database:
- Rhea 75759: (9Z,11E)-octadecadienoate + H2O = 10-hydroxy-(11E)-octadecenoate
